Reaction: L-arabinonate (MNXM1836) = 2-dehydro-3-deoxy-L-arabinonate (MNXM727326) + H2O (WATER)
Mass and charge balanced.

The same reaction in each source database:
- KEGG: L-Arabinonate <=> 2-Dehydro-3-deoxy-L-arabinonate + H2O
- MetaCyc: L-arabinonate => H2O + 2-dehydro-3-deoxy-L-pentonate
- Rhea: L-arabinonate = 2-dehydro-3-deoxy-L-arabinonate + H2O
- ModelSEED: L-Arabinonate = H2O + 2-dehydro-3-deoxy-L-arabinonate

Names: L-arabinonate hydro-lyase; L-arabonate dehydratase; L-ARABINONATE-DEHYDRATASE-RXN.c; L-arabinonate dehydratase; L-arabinonate hydro-lyase (2-dehydro-3-deoxy-L-arabinonate-forming); L-arabonate dehydrase
EC numbers: 4.2.1.25 (L-arabinonate dehydratase)
Source identifiers: KEGG R02522, MetaCyc L-ARABINONATE-DEHYDRATASE-RXN, Rhea 20968, ModelSEED rxn20001
MetaNetX MNXR147684
